Pathway figure: Novel aspects of tumor biology and translational approaches using zebrafish models
Paper: Zebrafish in Translational Cancer Research: Insight into Leukemia, Melanoma, Glioma and Endocrine Tumor Biology. Aurora Irene Idilli, et al. Genes (Basel). 2017 Sep;8(9):236. PMC5615369, F1
Possible Homo sapiens genes, matched automatically to the figure's text: RAG2, GATA3, CD4, TWIST2

Caption: Novel aspects of tumor biology and translational approaches using zebrafish models. (A) Studying clonal evolution in T-cell acute lymphoblastic leukemia (T-ALL) using zebrafish: syngeneic zebrafish were engrafted with single, fluorescently labeled clones isolated from primary Myc-induced T-ALL. Individual clones show functional variation, with a minority of clones enhancing growth rate and leukemia-propagating potential. Protein kinase B (AKT) pathway was acquired in a subset of the clones, and increased the latency, the frequency of relapse due to the presence of leukemia-propagating cells (LPCs) and the resistance to chemotherapy in the absence of drug exposure. The study by Langenau and colleagues suggests that a combination of dexamethasone and AKT inhibitors could block tumor relapse []. (B) Studying the immunological phenotype of melanoma: nodular tumor from transgenic zebrafish were cryosectioned and analyzed by immunohistochemistry for CD4-1+ lymphocytes. Using this model Hurlstone and colleagues identified different lesions: tumor with extensive lymphocytes infiltration, little infiltration or no infiltration []. Quantitative (q) PCR analysis of CD4-1+ tumor infiltrating lymphocytes (TILs) reveals high levels of gata3 and Th2-associated cytokine il-4/13a but not il-4/13b. This study suggests that tumor immuno responses can be faithfully studied in zebrafish models. (C) Studying new ways to deliver chemotherapeutics across the blood-brain barrier (BBB): exosomes were isolated from brain endothelial cells (bEND.3) and cultured in exosome-depleted FBS Media. Fluorescently labeled vascular endothelial growth factor (VEGF) small interfering RNA (siRNA) was loaded in exosomes by lipofectamine. Five days post fertilization (dpf) Tg(fli1a:GFP) zebrafish were injected with exosomes-siRNA into the common cardinal vein. Exosomes containing fluorescent siRNA crossed the BBB and were delivered in the brain, demonstrating that exosomes could be valid carriers of drugs across the BBB and could be studied in zebrafish []. (D) Using zebrafish to study endocrine tumors: zebrafish thyroid tumors harbor a gene expression signature that stratifies disease recurrence in patients with papillary thyroid cancer (PTC), identifying patients with significant lower risk of relapse. Twist3, the ortholog of the human Twist2 was found upregulated in BRAFV600E-expressing thyrocytes. Loss of twist3 expression using Crispr/Cas9 technology demonstrated the key role of this transcription factor in thyroid cancer initiation [].
